P2RY14 (Homo sapiens): relations recorded in Comparative Toxicogenomics Database

P2RY14 is affected by 17beta-estradiol [PMID 17404688, 20660070]; S-(1,2-dichlorovinyl)-L-cysteine [PMID 35811015]; aflatoxin B1 [PMID 27153756]; all-trans-retinoic acid [PMID 15498508, 33167477]; cadmium atom [PMID 35301059]; lipopolysaccharide [PMID 25613284, 35811015]; mifepristone [PMID 17584828]; ozone [PMID 35430440]; progesterone [PMID 17404688, 20660070, 20864642]; tamibarotene [PMID 15498508]; valproic acid [PMID 29154799].